NNT (Homo sapiens): relations recorded in PathBank
The pairs below are inferred automatically from reactions and complexes. Any citations are for those, not for the pair itself.

NNT catalyses a step that follows the step catalysed by HADH; HADHA; HADHB; MDH2; NMNAT3 [PMID 1067423, 17402747].
NNT catalyses a step that precedes the step catalysed by ALDH4A1.